Peptidoglycan biosynthesis in Renibacterium salmoninarum (strain ATCC 33209 / DSM 20767 / JCM 11484 / NBRC 15589 / NCIMB 2235)

Class: Cell wall biogenesis

Member: Phospho-N-acetylmuramoyl-pentapeptide-transferase, gene mraY (RSal33209_2497), UniProt A9WRE1, EC 2.7.8.13
  UDP-N-acetyl-alpha-D-muramoyl-L-alanyl-gamma-D-glutamyl-meso-2,6-diaminopimeloyl-D-alanyl-D-alanine + di-trans,octa-cis-undecaprenyl phosphate = di-trans,octa-cis-undecaprenyl diphospho-N-acetyl-alpha-D-muramoyl-L-alanyl-D-glutamyl-meso-2,6-diaminopimeloyl-D-alanyl-D-alanine + UMP [RHEA:28386]
  Cofactors: Mg(2+)
  Location: Cell membrane; Multi-pass membrane protein
  Function: Catalyzes the initial step of the lipid cycle reactions in the biosynthesis of the cell wall peptidoglycan: transfers peptidoglycan precursor phospho-MurNAc-pentapeptide from UDP-MurNAc-pentapeptide onto the lipid carrier undecaprenyl phosphate, yielding undecaprenyl-pyrophosphoryl-MurNAc-pentapeptide, known as lipid I.
  Evidence for the pathway: by sequence model
Member: UDP-N-acetylmuramate--L-alanine ligase, gene murC (RSal33209_2493), UniProt A9WRD7, EC 6.3.2.8
  UDP-N-acetyl-alpha-D-muramate + L-alanine + ATP = UDP-N-acetyl-alpha-D-muramoyl-L-alanine + ADP + phosphate + H(+) [RHEA:23372]
  Location: Cytoplasm
  Evidence for the pathway: by sequence model
